T-box(Trp) regulon
Clostridium sp. L2-50, RegPrecise 3

Biological process: Amino acid metabolism
Effector: Trp-tRNA
Regulator family: RF00230
Regulog: T-box(Trp) - Clostridiaceae
Regulator type: RNA regulatory element
Size: 7 genes in 2 operons
Method: comparative genomics reconstruction; positions are relative to the first gene's start codon

Regulated operons:
- trpE-trpG-trpD-trpC-trpB-trpA. Element: AAACAAACCAATGAG... at -382 (score 91.9). Genes: trpE (CLOL250_01008): Anthranilate synthase, aminase component (EC 4.1.3.27) # TrpAa; trpG (CLOL250_01007): Anthranilate synthase, amidotransferase component (EC 4.1.3.27) @ Para-aminobenzoate synthase, amidotransferase component (EC 2.6.1.85) # TrpAb@PabAb; trpD (CLOL250_01006): Anthranilate phosphoribosyltransferase (EC 2.4.2.18); trpC (CLOL250_01005): Indole-3-glycerol phosphate synthase (EC 4.1.1.48); trpB (CLOL250_01004): Tryptophan synthase beta chain (EC 4.2.1.20); trpA (CLOL250_01003): Tryptophan synthase alpha chain (EC 4.2.1.20).
- trpB2. Element: TTAAACCGTTGAAGG... at -481 (score 72.5). Genes: trpB2 (CLOL250_01451): Tryptophan synthase beta chain like (EC 4.2.1.20).
